GMP biosynthesis via salvage pathway in Aquifex aeolicus (strain VF5)

Class: Purine metabolism

Sub-pathway: GMP from guanine
Step 1 of 1: Hypoxanthine-guanine phosphoribosyltransferase, gene hpt (aq_544), UniProt O66821, EC 2.4.2.8
  hypoxanthine + 5-phospho-alpha-D-ribose 1-diphosphate => IMP + diphosphate [RHEA:17973]
  guanine + 5-phospho-alpha-D-ribose 1-diphosphate => GMP + diphosphate [RHEA:25424]
  Cofactors: Mg(2+)
  Location: Cytoplasm
  Function: Purine salvage pathway enzyme that catalyzes the transfer of the ribosyl-5-phosphate group from 5-phospho-alpha-D-ribose 1-diphosphate (PRPP) to the N9 position of the 6-oxopurines hypoxanthine and guanine to form the corresponding ribonucleotides IMP (inosine 5'-monophosphate) and GMP (guanosine 5'-monophosphate), with the release of PPi.
  Evidence for the pathway: by similarity
